# Opioid abuse
Organism: Homo sapiens
Source: DisGeNet, disease

Members (6):
BMPER, C9, CES1, NAV3, PENK, TTC9